MNXR148655: trans-2,3-didehydroacyl-CoA:NADP+ 4-oxidoreductase

Reaction: NADP(+) + trans-2,3-Dehydroacyl-CoA = a (2E,4E)-dienoyl-CoA + NADPH
Not balanced or not checked.
Compounds:
- NADP(+) (MNXM5; chebi:58349), C21H25N7O17P3, charge -3, SMILES NC(=O)C1=CC=C[N+]([C@@H]2O[C@H](COP(=O)([O-])OP(=O)([O-])OC[C@H]3O[C@@H](N4C=NC5=C4N=CN=C5N)[C@H](OP(=O)([O-])[O-])[C@@H]3O)[C@@H](O)[C@H]2O)=C1
- trans-2,3-Dehydroacyl-CoA (MNXM728528; keggC:C00658), C24H37N7O17P3S*, charge 0, SMILES [*]/C=C/C(=O)SCCNC(=O)CCNC(=O)[C@H](O)C(C)(C)COP(=O)(O)OP(=O)(O)OC[C@H]1O[C@@H](N2C=NC3=C2N=CN=C3N)[C@H](O)[C@@H]1OP(=O)(O)O
- a (2E,4E)-dienoyl-CoA (MNXM729023; chebi:85101), C26H35N7O17P3S*, charge -4, SMILES [*]/C=C/C=C/C(=O)SCCNC(=O)CCNC(=O)[C@H](O)C(C)(C)COP(=O)([O-])OP(=O)([O-])OC[C@H]1O[C@@H](N2C=NC3=C2N=CN=C3N)[C@H](O)[C@@H]1OP(=O)([O-])[O-]
- NADPH (MNXM738702; chebi:57783), C21H26N7O17P3, charge -4, SMILES NC(=O)C1=CN([C@@H]2O[C@H](COP(=O)([O-])OP(=O)([O-])OC[C@H]3O[C@@H](N4C=NC5=C4N=CN=C5N)[C@H](OP(=O)([O-])[O-])[C@@H]3O)[C@@H](O)[C@H]2O)C=CC1
EC numbers: 1.3.1.34 (2,4-dienoyl-CoA reductase [(2E)-enoyl-CoA-producing])

The same reaction in each source database:
- KEGG R04319 (trans-2,3-didehydroacyl-CoA:NADP+ 4-oxidoreductase): trans-2,3-Dehydroacyl-CoA + NADP+ <=> (2E,4E)-2,4-Dienoyl-CoA + NADPH + H+
